ModelSEED biochemistry: compounds

Trimethylalanine (cpd05179): formula C6H13NO2, charge 0, mass 131.0; SMILES C[N+](C)(C)CCC(=O)[O-]; InChIKey ACZVSMNFVFBOTM-UHFFFAOYSA-N; synonyms N,N,N-trimethyl-beta-alanine; Propiobetaine; beta-Alanine betaine; beta-Alaninebetaine; beta-alanine betaine; KEGG C08263; MetaCyc CPD-6181; reaction: S-Adenosyl-homocysteine + H+ + Trimethylalanine => S-Adenosyl-L-methionine + N,N-dimethyl-beta-alanine (rxn24164)
L-alpha-Amino-gamma-oxalylaminobutyric acid (cpd05182): formula C6H10N2O5, charge 0, mass 189.0; SMILES [NH3+][C@@H](CCNC(=[OH+])C(=O)[O-])C(=O)[O-]; InChIKey DSBZQNMJXKJWTO-VKHMYHEASA-N; KEGG C08266
L-Baikiain (cpd05184): formula C6H9NO2, charge 0, mass 126.0; SMILES O=C([O-])[C@@H]1CC=CC[NH2+]1; InChIKey YCQPUTODZKESPK-YFKPBYRVSA-N; synonyms 4,5-Dehydropipecolic acid; KEGG C08268
Betonicine (cpd05185): formula C7H13NO3, charge 0, mass 159.0; SMILES C[N+]1(C)C[C@H](O)C[C@H]1C(=O)[O-]; InChIKey MUNWAHDYFVYIKH-RITPCOANSA-N; synonyms (-)-Betonicine; (-)-betonicine; (2,4R)-4-hydroxy-1,1-dimethylpyrrolidinium-2-carboxylate; (2S-trans)-2-carboxylato-4-hydroxy-1,1-dimethylpyrrolidinium; 4-hydroxystachydrine; trans-4-hydroxy-L-proline betaine; trans-hydroxyproline betaine; KEGG C08269; MetaCyc CPD-17183; ChEBI 85533; reaction: Betonicine <=> cis-4-hydroxy-D-proline betaine (rxn40575)
Coprine (cpd05187): formula C8H14N2O4, charge 0, mass 202.0; SMILES [NH3+][C@@H](CCC(=O)NC1(O)CC1)C(=O)[O-]; InChIKey OEEZRBUCLFMTLD-YFKPBYRVSA-N; synonyms N(5)-(1-Hydroxycyclopropyl)-L-glutamine; KEGG C08271
2,5-Dihydrophenylalanine (cpd05189): formula C9H13NO2, charge 0, mass 167.0; SMILES [NH3+][C@@H](CC1=CCC=CC1)C(=O)[O-]; InChIKey FSZMHEMPLAVBQZ-QMMMGPOBSA-N; synonyms L-2,5-Dihydrophenylalanine; KEGG C08273
Tiglic acid (cpd05194): formula C5H7O2, charge -1, mass 99.0; SMILES C/C=C(\C)C(=O)[O-]; InChIKey UIERETOOQGIECD-ONEGZZNKSA-M; synonyms (E)-2,3-Dimethylacrylic acid; (E)-2-methylbut-2-enoate; tiglate; KEGG C08279; MetaCyc CPD-7077
Hypoglycine B (cpd05195): formula C12H17N2O5, charge -1, mass 269.0; SMILES C=C1CC1C[C@H](NC(=O)CC[C@H]([NH3+])C(=O)[O-])C(=O)[O-]; InChIKey UYDZYCPIQSRXKU-NPPUSCPJSA-M; synonyms (2S)-2-amino-5-[[(2S)-1-hydroxy-3-[(1S)-2-methylidenecyclopropyl]-1-oxopropan-2-yl]amino]-5-oxopentanoic acid; Hypoglycin B; Hypoglycin_B; L-gamma-Glutamyl-L-hypoglycin; L-gamma-glutamyl-L-hypoglycin; gamma-glutamyl-beta-(methylenecyclopropyl)-alanine; hypoglycin B; y-L-glutamyl-a-amino-beta-2-methylenecyclopropylpropionic acid; KEGG C08280; MetaCyc CPD-9700; reaction: GSH + L-Hypoglycin <=> Cys-Gly + Hypoglycine B (rxn25402)
Chaulmoogric acid (cpd05197): formula C18H31O2, charge -1, mass 279.0; SMILES O=C([O-])CCCCCCCCCCCC[C@@H]1C=CCC1; InChIKey XMVQWNRDPAAMJB-QGZVFWFLSA-M; KEGG C08282
Homostachydrine (cpd05198): formula C8H15NO2, charge 0, mass 157.0; SMILES C[N+]1(C)CCCCC1C(=O)[O-]; InChIKey XULZWQRXYTVUTE-UHFFFAOYSA-N; KEGG C08283
gamma-Hydroxy-L-arginine (cpd05199): formula C6H15N4O3, charge 1, mass 191.0; SMILES NC(=[NH2+])NCC(O)C[C@H]([NH3+])C(=O)[O-]; InChIKey OPCBKDJCJYBGTQ-BKLSDQPFSA-O; KEGG C08284
(+)-gamma-Hydroxy-L-homoarginine (cpd05201): formula C7H17N4O3, charge 1, mass 205.0; SMILES NC(=[NH2+])NCC[C@@H](O)C[C@H]([NH3+])C(=O)[O-]; InChIKey UFBPWFODSIJGPL-UHNVWZDZSA-O; KEGG C08286
L-Indospicine (cpd05203): formula C7H16N3O2, charge 1, mass 174.0; SMILES NC(=[NH2+])CCCC[C@H]([NH3+])C(=O)[O-]; InChIKey SILQDLDAWPQMEL-YFKPBYRVSA-O; synonyms Indospicine; KEGG C08288; MetaCyc CPD0-1690
Isowillardiine (cpd05204): formula C7H9N3O4, charge 0, mass 199.0; SMILES [NH3+][C@@H](Cn1c(=O)cc[nH]c1=O)C(=O)[O-]; InChIKey AZSWUZQIIMMKOZ-BYPYZUCNSA-N; synonyms 3-(uracil-3-yl)-L-alanine; L-isowillardiine; beta-uracil-3-ylalanine; KEGG C08289; MetaCyc ISOWILLARDIINE; reaction: Uracil + O-Acetyl-L-serine <=> Acetate + H+ + Isowillardiine (rxn24305)
Se-Methyl-L-selenocysteine (cpd05208): formula C4H9NO2Se, charge 0, mass 182.0
O-Oxalylhomoserine (cpd05209): formula C6H8NO6, charge -1, mass 189.0; SMILES [NH3+][C@@H](CCOC(=O)C(=O)[O-])C(=O)[O-]; InChIKey VKKDEHWBBKSWQQ-VKHMYHEASA-M; synonyms O-Oxalyl-L-homoserine; KEGG C08294
S-[(E)-Prop-1-enyl]-L-cysteine S-oxide (cpd05210): formula C6H11NO3S, charge 0, mass 177.0; SMILES C/C=C/S(=O)C[C@H]([NH3+])C(=O)[O-]; InChIKey OKYHUOHBRKWCQJ-FTJYXMLISA-N; synonyms (+)-trans-isoalliin zwitterion; 1-PRENCSO; KEGG C08295; ChEBI 183319; reaction: S-[(E)-Prop-1-enyl]-L-cysteine S-oxide <=> Dehydroalanine + 1-propenylsulfenate (rxn56695)
Quisqualic acid (cpd05211): formula C5H6N3O5, charge -1, mass 189.0; SMILES [NH3+][C@@H](Cn1oc(=O)[n-]c1=O)C(=O)[O-]; InChIKey KTMSAGBXTFEWCQ-REOHCLBHSA-M; synonyms (+)-quisqualic acid; quisqualate; KEGG C08296; MetaCyc CPD-11771
L-Selenocystathionine (cpd05212): formula C7H14N2O4Se, charge 0, mass 269.0; BiGG selcyst
Bufotenin (cpd05214): formula C12H17N2O, charge 1, mass 205.0; SMILES C[NH+](C)CCc1c[nH]c2ccc(O)cc12; InChIKey VTTONGPRPXSUTJ-UHFFFAOYSA-O; synonyms 5-HydroxyN,N-dimethyltryptamine; N,N-dimethyl-5-hydroxytryptamine; Bufotenine; N,N-Dimethylserotonin; bufotenine; dimethylserotonin; mappin; mappine; KEGG C08299; MetaCyc BUFOTENINE; reaction: S-Adenosyl-L-methionine + N-Methylserotonin => S-Adenosyl-homocysteine + H+ + Bufotenin (rxn12178)
N,N-Dimethyltryptamine (cpd05217): formula C12H17N2, charge 1, mass 189.0; SMILES C[NH+](C)CCc1c[nH]c2ccccc12; InChIKey DMULVCHRPCFFGV-UHFFFAOYSA-O; synonyms 2-(1H-indol-3-yl)-N,N-dimethylethanamine; 2-(3-indolyl)ethyldimethylamine; 3-(2-dimethylaminoethyl)indole; 3-[2-(dimethylamino)ethyl]indole; N,N-dimethyl-1H-indole-3-ethylamine; DMT; KEGG C08302; MetaCyc CPD-23636
Galegine (cpd05218): formula C6H14N3, charge 1, mass 128.0; SMILES CC(C)=CC[NH+]=C(N)N; InChIKey UVMLHMAIUVSYOL-UHFFFAOYSA-O; KEGG C08303
Gyromitrin (cpd05220): formula C4H8N2O, charge 0, mass 100.0; SMILES C/C=N/N(C)C=O; InChIKey IMAGWKUTFZRWSB-HWKANZROSA-N; synonyms Acetaldehyde methylformylhydrazone; N'-ethylidene-N-methylformohydrazide; KEGG C08305; MetaCyc CPD-17680
Hexylamine (cpd05221): formula C6H16N, charge 1, mass 102.0; SMILES CCCCCC[NH3+]; InChIKey BMVXCPBXGZKUPN-UHFFFAOYSA-O; synonyms 1-Hexanamine; 1-aminohexane; 1-hexylamine; KEGG C08306; MetaCyc CPD-10098
Hordatine A (cpd05222): formula C28H40N8O4, charge 2, mass 552.0; SMILES NC(=[NH2+])NCCCCNC(=O)/C=C/c1ccc2c(c1)C(C(=O)NCCCC[NH+]=C(N)N)C(c1ccc(O)cc1)O2; InChIKey KVYNYRIOAYQBFK-WUXMJOGZSA-P; KEGG C08307; MetaCyc CPD-12232; reaction: H2O2 + 2 N-(4-Guanidinobutyl)-4-hydroxycinnamide => 2 H2O + Hordatine A (rxn21613)
Hordatine B (cpd05223): formula C29H42N8O5, charge 2, mass 582.0; SMILES COc1cc(/C=C/C(=O)NCCCC[NH+]=C(N)N)cc2c1O[C@H](c1ccc(O)cc1)[C@H]2C(=O)NCCCC[NH+]=C(N)N; InChIKey LRLXAXGCQUOKIO-LHYVIZPNSA-P; KEGG C08308
5-Methoxy-N,N-dimethyltryptamine (cpd05224): formula C13H19N2O, charge 1, mass 219.0; SMILES COc1ccc2[nH]cc(CC[NH+](C)C)c2c1; InChIKey ZSTKHSQDNIGFLM-UHFFFAOYSA-O; synonyms 3-[2-(N,N-Dimethylamino)ethyl]-5-methoxy-indole; Indole, 3-(2-(N,N-dimethylamino)ethyl)-5-methoxy-; Methoxybufotenin; N,N-Dimethyl-5-methoxytryptamine; O-Methylbufotenine; KEGG C08309
N-Methylmescaline (cpd05225): formula C12H20NO3, charge 1, mass 226.0; SMILES C[NH2+]CCc1cc(OC)c(OC)c(OC)c1; InChIKey OTXANOLOOUNVSR-UHFFFAOYSA-O; KEGG C08310
Muscimol (cpd05226): formula C4H6N2O2, charge 0, mass 115.0; SMILES [NH3+]Cc1cc(=O)[n-]o1; InChIKey ZJQHPWUVQPJPQT-UHFFFAOYSA-N; synonyms 3-hydroxy-5-aminomethylisoxazole; 5-(aminomethyl)-1,2-oxazol-3-ol; agarin; pantherine; KEGG C08311; MetaCyc CPD-22030; reaction: H+ + ibotenate => CO2 + Muscimol (rxn57511)
Laetisaric acid (cpd05233): formula C18H31O3, charge -1, mass 295.0; SMILES CCCCC/C=C\C/C=C\[C@H](O)CCCCCCC(=O)[O-]; InChIKey UKRXAPMQXXXXTD-QMEIEYGNSA-M; synonyms (9Z,12Z)-(8R)-Hydroxyoctadeca-9,12-dienoic acid; (9Z,12Z)-(8S)-Hydroxyoctadeca-9,12-dienoic acid; 8-Hydroxylinoleic acid; KEGG C08318
alpha-Licanic acid (cpd05234): formula C18H27O3, charge -1, mass 291.0; SMILES CCCC/C=C/C=C/C=C\CCCCC(=O)CCC(=O)[O-]; InChIKey DTRGDWOPRCXRET-WPOADVJFSA-M; synonyms (9Z,11E,13E)-4-Oxooctadeca-9,11,13-trienoic acid; 4-Oxo-9,11,13-octadecatrienoic acid; 4-Oxo-cis-9,trans-11,trans-13-octadecatrienoic acid; KEGG C08319
Malvalic acid (cpd05236): formula C18H31O2, charge -1, mass 279.0; SMILES CCCCCCCCC1=C(CCCCCCC(=O)[O-])C1; InChIKey HPSSZFFAYWBIPY-UHFFFAOYSA-M; KEGG C08321
Acalyphin (cpd05239): formula C14H20N2O9, charge 0, mass 360.0; SMILES COC1=CC(=O)N(C)[C@@H](O)[C@]1(C#N)O[C@@H]1O[C@H](CO)[C@@H](O)[C@H](O)[C@H]1O; InChIKey QZRKNNXRNBTODR-JKTRLFLGSA-N; KEGG C08324
Anthemis glycoside A (cpd05241): formula C39H49NO21, charge 0, mass 867.0; SMILES N#C[C@@H](O[C@@H]1O[C@H](CO[C@@H]2OC[C@@H](OC(=O)/C=C/c3ccc(O[C@@H]4O[C@H](CO[C@@H]5OC[C@@H](O)[C@H](O)[C@H]5O)[C@@H](O)[C@H](O)[C@H]4O)cc3)[C@H](O)[C@H]2O)[C@@H](O)[C@H](O)[C@H]1O)c1ccccc1; InChIKey GVPIOFYEBVTHHT-WAUBIPOJSA-N; KEGG C08326
Anthemis glycoside B (cpd05242): formula C34H41NO17, charge 0, mass 735.0; SMILES N#C[C@@H](O[C@@H]1O[C@H](CO[C@@H]2OC[C@@H](OC(=O)/C=C/c3ccc(O[C@@H]4O[C@H](CO)[C@@H](O)[C@H](O)[C@H]4O)cc3)[C@H](O)[C@H]2O)[C@@H](O)[C@H](O)[C@H]1O)c1ccccc1; InChIKey HIRMPNNQGZEXOM-ZXSTXTMUSA-N; KEGG C08327
Cardiospermin (cpd05243): formula C11H17NO7, charge 0, mass 275.0; SMILES C=C(CO)[C@@H](C#N)O[C@@H]1O[C@H](CO)[C@@H](O)[C@H](O)[C@H]1O; InChIKey MQTLCYHUTVTHFO-MPVQUNCYSA-N; KEGG C08328
Deidaclin (cpd05244): formula C12H17NO6, charge 0, mass 271.0; SMILES N#C[C@]1(O[C@@H]2O[C@H](CO)[C@@H](O)[C@H](O)[C@H]2O)C=CCC1; InChIKey HBCFZAXOSTUEHA-ZSOJELSESA-N; synonyms NSC 370273; KEGG C08329
p-Glucosyloxymandelonitrile (cpd05245): formula C14H17NO7, charge 0, mass 311.0; SMILES N#CC(O)c1ccc(O[C@@H]2O[C@H](CO)[C@@H](O)[C@H](O)[C@H]2O)cc1; InChIKey RSMOYVJMDHSTEV-MXNNCRBYSA-N; KEGG C08330
Gynocardin (cpd05246): formula C12H17NO8, charge 0, mass 303.0; SMILES N#C[C@]1(O[C@@H]2O[C@H](CO)[C@@H](O)[C@H](O)[C@H]2O)C=C[C@H](O)[C@H]1O; InChIKey HASDUOHKNMHNJA-GDLVSTOPSA-N; synonyms 2-Cyclopentene-1-carbonitrile, 1-(beta-D-glucopyranosyloxy)-4,5-dihydroxy-,(1alpha,4alpha,5beta)-; KEGG C08331
Heterodendrin (cpd05247): formula C11H19NO6, charge 0, mass 261.0; SMILES CC(C)[C@@H](C#N)O[C@@H]1O[C@H](CO)[C@@H](O)[C@H](O)[C@H]1O; InChIKey CQWWASNOGSDPRL-MPVQUNCYSA-N; KEGG C08332
Lucumin (cpd05250): formula C19H25NO10, charge 0, mass 427.0; SMILES N#C[C@H](O[C@@H]1O[C@H](CO[C@@H]2OC[C@@H](O)[C@H](O)[C@H]2O)[C@@H](O)[C@H](O)[C@H]1O)c1ccccc1; InChIKey YYYCJNDALLBNEG-DZMQVIFMSA-N; synonyms Benzeneacetonitrile,alpha-((6-O-beta-D-xylopyranosyl-beta-D- glucopyranosyl)oxy)-,(R)-; Benzeneacetonitrile,alpha-((6-O-beta-D-xylopyranosyl-beta-D-glucopyranosyl)oxy)-,(R)-; Mandelonitrile primeveroside; KEGG C08335
Proacaciberin (cpd05252): formula C16H25NO10, charge 0, mass 391.0; SMILES C=C(C)[C@@H](C#N)O[C@@H]1O[C@H](CO[C@@H]2OC[C@H](O)[C@H](O)[C@H]2O)[C@@H](O)[C@H](O)[C@H]1O; InChIKey BHUCUDQLYLLDIA-ZHFVSHRQSA-N; KEGG C08337
Proacacipetalin (cpd05253): formula C11H17NO6, charge 0, mass 259.0; SMILES C=C(C)[C@@H](C#N)O[C@@H]1O[C@H](CO)[C@@H](O)[C@H](O)[C@H]1O; InChIKey KVHIMSJVFJPBKJ-MPVQUNCYSA-N; synonyms 3-Butenenitrile, 2-(beta-D-glucopyranosyloxy)-3-methyl-, (S)-; KEGG C08338
Proteacin (cpd05254): formula C20H27NO12, charge 0, mass 473.0; SMILES N#C[C@@H](O[C@@H]1O[C@H](CO)[C@@H](O)[C@H](O)[C@H]1O)c1ccc(O[C@@H]2O[C@H](CO)[C@@H](O)[C@H](O)[C@H]2O)cc1; InChIKey RJPLGQRRNXUSQI-UUGBRMIUSA-N; KEGG C08339
Sarmentosin (cpd05255): formula C11H17NO7, charge 0, mass 275.0; SMILES N#C/C(=C\CO[C@@H]1O[C@H](CO)[C@@H](O)[C@H](O)[C@H]1O)CO; InChIKey FWAYDNJCBHNWQD-JBWLPIRVSA-N; synonyms 2-Butenenitrile,4-(beta-D-glucopyranosyloxy)-2-(hydroxymethyl)-, (E)-; KEGG C08340
Sarmentosin epoxide (cpd05256): formula C11H17NO8, charge 0, mass 291.0; SMILES N#CC1(CO)OC1CO[C@@H]1O[C@H](CO)[C@@H](O)[C@H](O)[C@H]1O; InChIKey MGWCXJDKHMCXRL-YMGPVYFXSA-N; KEGG C08341